Possible Homo sapiens genes, matched automatically to the figure's text: GSS, GCLC, GPX4, GOT1, DHODH, STEAP3, TPD52, TF, ATG5, RAB7A

Caption: Ferroptosis metabolic pathway. (A) Antioxidant metabolism. GPX4 and CoQ10 are two parallel pathways of antioxidant metabolism. GPX4 exerts an antioxidant function through the metabolism of GSH. CoQ10 is reduced to CQ10H2 under the action of FSP1, inhibiting lipid peroxidation by capturing lipid peroxidation free radicals. (B) Iron metabolism. Iron binds to TF and is released into the cytoplasm by TFRC. Ferritin releases a large amount of iron‐by‐iron autophagy mediated by NACO4. Heme releases iron under the catalysis of HO‐1. FPN can transport iron from cells to the blood. (C) Lipid metabolism signaling pathway. AA/AdA is converted into polyunsaturated fatty acids (PE‐AA) by ACSL4 and LPCAT3. The balance between lipid synthesis, storage, and degradation can also manipulate the ferroptosis process. Acetyl‐CoA can also produce PUFA under the action of ACC synthase, immediately produce a large amount of ROS under the action of Fe2+ and LOX15. Abbreviations: GPX4, glutathione peroxidase 4; CoQ10, ubiquinone; FSP1, ferroptosis inhibitor protein 1; TF, transferrin; TFRC, transferrin receptor 1; HO‐1, heme oxygenase‐1; NFS1, cysteine desulfurase 1; ACSL4, acyl‐CoA synthetase 4; AA, arachidonic acid; AdA, epinephrine; LPCAT3, lysophosphatidylcholine acyltransferase 3; ATG5, autophagy‐related 5; BACO4, ###; BH4, tetrahydrobiopterin; Cys, Cysteine; DMT1, divalent metal transporter; FPN, ferroportin; GCLC, glutamate‐cysteine ligase catalytic subunit; Gln, Glutamine; Glu, Glutamate; GR, gluathione reductase; GSH, glutathione; GSS, Glutathione synthetase; GSSH, glutathione counterpart; iFSP1, Inhibit FSP1; iNFS1, Inhibit NFS1; LOX15, lipoxygenase 15; NADPH, nicotinamide adenine dinucleotide phosphate; NOX, NADPH oxidase; PE, Phosphatidylethanolamine; RAB7A, a small GTPase of the Rab family; SLC3A2, solute carrier family 3 member 2; SLC7A11, cystine/glutamate antiporter solute carrier family 7 member 11; STEAP3, Six‐transmembrane epithelial antigen of the prostate 3
Paper: Ferroptosis in cancer and cancer immunotherapy. Lei Zhao, et al. Cancer Commun (Lond). 2022 Feb;42(2):88-116. PMC8822596, F2
Pathway figure: Ferroptosis in cancer and cancer immunotherapy
